DPEP1 (Homo sapiens): relations recorded in Recon X
The pairs below are inferred automatically from reactions and complexes. Any citations are for those, not for the pair itself.

DPEP1 catalyses a step that follows the step catalysed by ABCA1 [PMID 200, 964683, 4074331, 10574970, 14770309, 14770310 and 1 more]; ALDH1A3 [PMID 964683, 4074331, 6884990, 12810727]; ALDH3A1 [PMID 964683, 4074331, 6884990, 12810727]; ALDH3B1 [PMID 964683, 4074331, 6884990, 12810727]; ALDH3B2 [PMID 964683, 4074331, 6884990, 12810727]; ANPEP [PMID 964683, 4074331, 12675513]; BAAT [PMID 964683, 4074331, 11980911]; BCAT1 [PMID 964683, 4074331, 6933702, 9165094]; CNDP1 [PMID 964683, 4074331, 4919261, 6993048, 12473676, 20178671]; CNDP2 [PMID 964683, 4074331, 4919261, 6993048, 12473676, 20178671]; ENPP1 [PMID 964683, 3741411, 4074331, 6884990, 10884298, 12239217 and 2 more]; GATM [PMID 964683, 4074331, 8547310]; HACD1 [PMID 964683, 4074331, 8602861, 8661012, 10395894, 10721716 and 1 more]; HACD2 [PMID 964683, 4074331, 8602861, 8661012, 10395894, 10721716 and 1 more]; LAP3 [PMID 964683, 1908238, 1931152, 4074331, 12675513]; NUDT12 [PMID 964683, 3741411, 4074331, 6884990, 10884298, 12239217 and 2 more]; PEPD [PMID 964683, 2317925, 4074331, 14580160, 15552267, 18340504]; SHMT1 [PMID 627563, 964683, 4074331, 8505317, 8611185, 9038835]; SLC36A1 [PMID 964683, 4074331, 11390972, 11959859]; SLC38A1 [PMID 964683, 1348489, 1376926, 4074331, 7534987, 8954799 and 11 more]; SLC38A2 [PMID 964683, 4074331, 10747860, 10891391, 10930503, 11325958 and 2 more]; SLC38A4 [PMID 964683, 1348489, 1376926, 4074331, 7534987, 8954799 and 11 more]; SLC38A5 [PMID 964683, 4074331, 12845534, 18195088]; SLC3A2 [PMID 200, 964683, 1348489, 1376926, 4074331, 7534987 and 16 more]; SLC43A1 [PMID 964683, 4074331, 12930836, 14624363, 15659399].
DPEP1 catalyses a step that follows the step catalysed by SLC43A2 [PMID 964683, 4074331, 12930836, 14624363, 15659399]; SLC6A14 [PMID 964683, 1348489, 1376926, 4074331, 7534987, 8954799 and 12 more]; SLC6A5 [PMID 964683, 4074331, 12719981]; SLC7A1 [PMID 964683, 1348489, 1376926, 4074331, 7534987, 8954799 and 9 more]; SLC7A10 [PMID 964683, 4074331, 10734121, 10863037, 14770310]; SLC7A2 [PMID 964683, 1348489, 1376926, 4074331, 7534987, 8954799 and 9 more]; SLC7A3 [PMID 964683, 1348489, 1376926, 4074331, 7534987, 8954799 and 9 more]; SLC7A5 [PMID 964683, 4074331, 14770309, 14770310]; SLC7A6 [PMID 964683, 4074331, 11546643, 14770309, 14770310, 18195088]; SLC7A7 [PMID 964683, 4074331, 11546643, 18195088]; SLC7A8 [PMID 200, 964683, 4074331, 10574970, 10734121, 10863037 and 3 more]; TPP1 [PMID 964683, 3293467, 4074331, 4778946, 6746633, 7171621].
DPEP1 catalyses a step that precedes the step catalysed by ABCA1 [PMID 200, 964683, 4074331, 10574970, 14770309, 14770310 and 1 more]; ALDH1A3 [PMID 964683, 4074331, 6884990, 12810727]; ALDH3A1 [PMID 964683, 4074331, 6884990, 12810727]; ALDH3B1 [PMID 964683, 4074331, 6884990, 12810727]; ALDH3B2 [PMID 964683, 4074331, 6884990, 12810727]; BAAT [PMID 964683, 4074331, 6293969, 11980911]; BCAT1 [PMID 964683, 4074331, 6933702, 9165094]; CNDP1 [PMID 964683, 4074331, 4919261, 6993048, 12473676, 20178671]; CNDP2 [PMID 964683, 4074331, 4919261, 6993048, 12473676, 20178671]; ENPP1 [PMID 964683, 3741411, 4074331, 6884990, 10884298, 12239217 and 2 more]; GATM [PMID 964683, 3800397, 4074331, 6293969, 8547310]; GNMT [PMID 964683, 4074331, 6293969, 10843803, 11810299]; GSS [PMID 447639, 964683, 4074331, 6293969, 7646467]; LAP3 [PMID 964683, 1908238, 1931152, 4074331]; NUDT12 [PMID 964683, 3741411, 4074331, 6884990, 10884298, 12239217 and 2 more]; PEPD [PMID 964683, 2317925, 4074331, 14580160, 15552267, 18340504]; SHMT1 [PMID 964683, 4074331, 6293969, 8505317, 8611185, 9038835]; SLC32A1 [PMID 964683, 4074331, 6293969, 12750892, 15383652]; SLC36A1 [PMID 964683, 4074331, 11390972, 11959859]; SLC38A5 [PMID 964683, 4074331, 12845534, 18195088]; SLC3A1 [PMID 964683, 4074331, 10958334, 11546643, 18195088, 19184091]; SLC3A2 [PMID 200, 964683, 4074331, 10574970, 10734121, 10863037 and 5 more]; SLC43A1 [PMID 964683, 4074331, 12930836, 14624363, 15659399]; SLC43A2 [PMID 964683, 4074331, 12930836, 14624363, 15659399]; SLC6A5 [PMID 964683, 2768222, 3563417, 4074331, 6293969, 7764673 and 7 more].
DPEP1 catalyses a step that precedes the step catalysed by SLC7A10 [PMID 964683, 4074331, 10734121, 10863037, 14770310]; SLC7A5 [PMID 964683, 4074331, 12634921, 14770309, 14770310, 19035290]; SLC7A6 [PMID 964683, 4074331, 14770309, 14770310]; SLC7A8 [PMID 200, 964683, 4074331, 10574970, 10734121, 10863037 and 3 more]; SLC7A9 [PMID 964683, 4074331, 10958334, 11546643, 18195088, 19184091]; TPP1 [PMID 964683, 3293467, 4074331, 4778946, 6746633, 7171621].
DPEP1 controls consumption of Gly-Leu [PMID 964683, 4074331]; L-leucine [PMID 964683, 4074331]; glycine [PMID 964683, 4074331].
DPEP1 controls production of Gly-Leu [PMID 964683, 4074331]; L-leucine [PMID 964683, 4074331]; glycine [PMID 964683, 4074331].